Target: PRR20C
Organism: Homo sapiens
Identifier: P86479
Protein name: Proline-rich protein 20C

Regulation collected from pathway and interaction resources:
FOXP3 (Forkhead box protein P3) regulates transcription of PRR20C [HTRIdb; PMID 20554955]
Binding partners, no direction known: DAZAP2 [HuRI, IntAct; PMID 25416956]

Intercellular roles and location: intracellular